vaticanol C
Homo sapiens, Comparative Toxicogenomics Database, MeSH C459559

Vaticanol C results in decreased phosphorylation of protein:
- AKT1, BAD (PMID 15725661)

Vaticanol C results in increased activity of protein:
- CASP3, CASP9 (PMID 12844481)

Interactions in context:
- BCL2 protein results in decreased susceptibility to vaticanol C (PMID 12844481)
- vaticanol C results in decreased expression of and results in decreased phosphorylation of MAP2K1 protein (PMID 15725661)
- vaticanol C results in decreased expression of and results in decreased phosphorylation of MAP2K2 protein (PMID 15725661)
- vaticanol C results in decreased expression of and results in decreased phosphorylation of MAPK1 protein (PMID 15725661)
- vaticanol C results in decreased expression of and results in decreased phosphorylation of MAPK3 protein (PMID 15725661)
